Tetrachlorodibenzodioxin
Cricetinae, Comparative Toxicogenomics Database, MeSH D013749

Tetrachlorodibenzodioxin results in increased expression of mRNA:
- DDIT3 (PMID 19013231)

Interactions in context:
- Tetrachlorodibenzodioxin binds to and results in increased activity of AHR protein (PMID 2982617)
